iECO103_1326: Membrane Lipid Metabolism
Organism: Escherichia coli O103:H2 str. 12009
52 reactions and 14 genes.

1. Acyl-CoA dehydrogenase (butanoyl-CoA), EC 1.3.99.3, 1.3.8.1, 1.3.99.-, 1.3.3.6, 1.3.8.7
   Butanoyl-CoA + FAD <=> Crotonoyl-CoA + FADH2  (cytosol)
   Genes: fadE [ECO103_0237]
   Rhea 24006, 30733; KEGG R01175; MetaNetX MNXR95302

2. 3-hydroxyacyl-CoA dehydratase (3-hydroxybutanoyl-CoA), EC 4.2.1.150, 4.2.1.17, 4.2.1.55
   (S)-3-Hydroxybutanoyl-CoA <=> Crotonoyl-CoA + H2O  (cytosol)
   Genes: fadB [ECO103_4319] or yfcX [ECO103_2805]
   Rhea 26559, 26558; KEGG R03026; MetaNetX MNXR97883

3. Acyl-CoA dehydrogenase (hexanoyl-CoA), EC 1.3.99.3
   FAD + Hexanoyl-CoA (n-C6:0CoA) <=> FADH2 + Trans-Hex-2-enoyl-CoA  (cytosol)
   Genes: fadE [ECO103_0237]
   MetaNetX MNXR95303

4. 3-hydroxyacyl-CoA dehydratase (3-hydroxyhexanoyl-CoA), EC 4.2.1.17, 4.2.1.74
   (S)-3-Hydroxyhexanoyl-CoA <=> H2O + Trans-Hex-2-enoyl-CoA  (cytosol)
   Genes: fadB [ECO103_4319] or yfcX [ECO103_2805]
   Rhea 30548, 30547; KEGG R04749; MetaNetX MNXR97886

5. Acyl-CoA dehydrogenase (octanoyl-CoA), EC 1.3.99.3, 1.3.99.-, 1.3.3.6, 1.3.8.8, 1.3.8.7
   FAD + Octanoyl-CoA (n-C8:0CoA) <=> FADH2 + Trans-Oct-2-enoyl-CoA  (cytosol)
   Genes: fadE [ECO103_0237]
   Rhea 48182, 30945; KEGG R03777; MetaNetX MNXR95304

6. 3-hydroxyacyl-CoA dehydratase (3-hydroxyoctanoyl-CoA), EC 4.2.1.17, 4.2.1.74
   (S)-3-Hydroxyoctanoyl-CoA <=> H2O + Trans-Oct-2-enoyl-CoA  (cytosol)
   Genes: fadB [ECO103_4319] or yfcX [ECO103_2805]
   Rhea 31202, 31200; KEGG R04746; MetaNetX MNXR97888

7. Acyl-CoA dehydrogenase (decanoyl-CoA), EC 1.3.99.3
   Decanoyl-CoA (n-C10:0CoA) + FAD <=> Trans-Dec-2-enoyl-CoA + FADH2  (cytosol)
   Genes: fadE [ECO103_0237]
   MetaNetX MNXR95298

8. 3-hydroxyacyl-CoA dehydratase (3-hydroxydecanoyl-CoA), EC 4.2.1.17, 4.2.1.74
   (S)-3-Hydroxydecanoyl-CoA <=> Trans-Dec-2-enoyl-CoA + H2O  (cytosol)
   Genes: fadB [ECO103_4319] or yfcX [ECO103_2805]
   Rhea 31193, 31191; KEGG R04744; MetaNetX MNXR97889

9. Acyl-CoA dehydrogenase (dodecanoyl-CoA), EC 1.3.99.3, 1.3.99.-, 1.3.3.6, 1.3.8.8, 1.3.8.7
   Dodecanoyl-CoA (n-C12:0CoA) + FAD <=> Trans-Dodec-2-enoyl-CoA + FADH2  (cytosol)
   Genes: fadE [ECO103_0237]
   Rhea 47298, 47296; KEGG R03857; MetaNetX MNXR95299

10. 3-hydroxyacyl-CoA dehydratase (3-hydroxydodecanoyl-CoA), EC 4.2.1.17, 4.2.1.74
   (S)-3-Hydroxydodecanoyl-CoA <=> Trans-Dodec-2-enoyl-CoA + H2O  (cytosol)
   Genes: fadB [ECO103_4319] or yfcX [ECO103_2805]
   Rhea 31078, 31075; KEGG R04170; MetaNetX MNXR97890

11. Acyl-CoA dehydrogenase (tetradecanoyl-CoA), EC 1.3.99.3, 1.3.8.9, 1.3.99.-, 1.3.3.6, 1.3.8.8, 1.3.8.7
   FAD + Tetradecanoyl-CoA (n-C14:0CoA) <=> FADH2 + Trans-Tetradec-2-enoyl-CoA  (cytosol)
   Genes: fadE [ECO103_0237]
   Rhea 28361, 28358; KEGG R03990; MetaNetX MNXR95300

12. 3-cis-2-trans-enoyl-CoA isomerase, EC 5.3.3.8
   Tetradecenoyl-CoA (n-C14:1CoA) <=> Trans-Tetradec-2-enoyl-CoA  (cytosol)
   Genes: fadB [ECO103_4319]
   MetaNetX MNXR96940

13. 3-hydroxyacyl-CoA dehydratase (3-hydroxytetradecanoyl-CoA), EC 4.2.1.17, 4.2.1.74
   (S)-3-Hydroxytetradecanoyl-CoA <=> H2O + Trans-Tetradec-2-enoyl-CoA  (cytosol)
   Genes: fadB [ECO103_4319] or yfcX [ECO103_2805]
   Rhea 31173, 31171; KEGG R04740; MetaNetX MNXR97891

14. Acyl-CoA dehydrogenase (octadecanoyl-CoA)
   FAD + Stearoyl-CoA (n-C18:0CoA) <=> FADH2 + Trans-Octadec-2-enoyl-CoA  (cytosol)
   Genes: fadE [ECO103_0237]
   Rhea 40846, 47240; MetaNetX MNXR95317

15. 3-cis-2-trans-enoyl-CoA isomerase, EC 5.3.3.8
   Octadecenoyl-CoA (n-C18:1CoA) <=> Trans-Octadec-2-enoyl-CoA  (cytosol)
   Genes: fadB [ECO103_4319]
   MetaNetX MNXR96942

16. 3-hydroxyacyl-CoA dehydratase (3-hydroxyoctadecanoyl-CoA), EC 4.2.1.134, 4.2.1.17
   (S)-3-Hydroxyoctadecanoyl-CoA <=> H2O + Trans-Octadec-2-enoyl-CoA  (cytosol)
   Genes: fadB [ECO103_4319] or yfcX [ECO103_2805]
   MetaNetX MNXR97893

17. 3-cis-2-trans-enoyl-CoA isomerase, EC 5.3.3.8
   Hexadecenoyl-CoA (n-C16:1CoA) <=> Trans-Hexadec-2-enoyl-CoA  (cytosol)
   Genes: fadB [ECO103_4319]
   MetaNetX MNXR96941

18. Acyl-CoA dehydrogenase (hexadecanoyl-CoA), EC 1.3.99.3, 1.3.8.9, 1.3.99.-, 1.3.3.6, 1.3.8.8, 1.3.8.7
   FAD + Palmitoyl-CoA (n-C16:0CoA) <=> FADH2 + Trans-Hexadec-2-enoyl-CoA  (cytosol)
   Genes: fadE [ECO103_0237]
   Rhea 43449, 30748; KEGG R01279; MetaNetX MNXR95301

19. 3-hydroxyacyl-CoA dehydratase (3-hydroxyhexadecanoyl-CoA), EC 4.2.1.17, 4.2.1.74
   (S)-3-Hydroxyhexadecanoyl-CoA <=> H2O + Trans-Hexadec-2-enoyl-CoA  (cytosol)
   Genes: fadB [ECO103_4319] or yfcX [ECO103_2805]
   Rhea 31163, 31166; KEGG R04738; MetaNetX MNXR97892

20. 3-cis-2-trans-enoyl-CoA isomerase, EC 5.3.3.8
   Hexadecenoyl-CoA (n-C16:1CoA) => Trans-Hexadec-2-enoyl-CoA  (cytosol)
   Genes: fadB [ECO103_4319]
   MetaNetX MNXR96941

21. 3-cis-2-trans-enoyl-CoA isomerase, EC 5.3.3.8
   Tetradecenoyl-CoA (n-C14:1CoA) => Trans-Tetradec-2-enoyl-CoA  (cytosol)
   Genes: fadB [ECO103_4319]
   MetaNetX MNXR96940

22. 3-cis-2-trans-enoyl-CoA isomerase, EC 5.3.3.8
   Octadecenoyl-CoA (n-C18:1CoA) => Trans-Octadec-2-enoyl-CoA  (cytosol)
   Genes: fadB [ECO103_4319]
   MetaNetX MNXR96942

23. Acetyl-CoA C-acetyltransferase, EC 2.3.1.9
   2 Acetyl-CoA <=> Acetoacetyl-CoA + CoA  (cytosol)
   Genes: yfcY [ECO103_2806] or fadA [ECO103_4320]
   Rhea 21038, 21037; KEGG R00238; MetaNetX MNXR95194

24. 3-hydroxyacyl-CoA dehydrogenase (acetoacetyl-CoA), EC 1.1.1.35
   Acetoacetyl-CoA + H+ + NADH <=> (S)-3-Hydroxybutanoyl-CoA + NAD+  (cytosol)
   Genes: fadB [ECO103_4319] or yfcX [ECO103_2805]
   Rhea 30801, 30802; KEGG R01975; MetaNetX MNXR100541

25. 3-hydroxyacyl-CoA dehydrogenase (acetoacetyl-CoA), EC 1.1.1.35
   (S)-3-Hydroxybutanoyl-CoA + NAD+ => Acetoacetyl-CoA + H+ + NADH  (cytosol)
   Genes: fadB [ECO103_4319] or yfcX [ECO103_2805]
   Rhea 30801, 30802; KEGG R01975; MetaNetX MNXR100541

26. Acetyl-CoA C-acyltransferase (butanoyl-CoA) (r), EC 2.3.1.9, 2.3.1.16
   Acetyl-CoA + Butanoyl-CoA <=> 3-Oxohexanoyl-CoA + CoA  (cytosol)
   Genes: yfcY [ECO103_2806] or fadA [ECO103_4320]
   Rhea 31114, 31113; KEGG R01177; MetaNetX MNXR95196

27. 3-hydroxyacyl-CoA dehydrogenase (3-oxohexanoyl-CoA), EC 1.1.1.35, 1.1.1.211
   3-Oxohexanoyl-CoA + H+ + NADH <=> (S)-3-Hydroxyhexanoyl-CoA + NAD+  (cytosol)
   Genes: fadB [ECO103_4319] or yfcX [ECO103_2805]
   Rhea 31145, 31144; KEGG R04748; MetaNetX MNXR100543

28. 3-hydroxyacyl-CoA dehydrogenase (3-oxohexanoyl-CoA), EC 1.1.1.35, 1.1.1.211
   (S)-3-Hydroxyhexanoyl-CoA + NAD+ => 3-Oxohexanoyl-CoA + H+ + NADH  (cytosol)
   Genes: fadB [ECO103_4319] or yfcX [ECO103_2805]
   Rhea 31145, 31144; KEGG R04748; MetaNetX MNXR100543

29. Acetyl-CoA C-acyltransferase (hexanoyl-CoA) (r), EC 2.3.1.9
   Acetyl-CoA + Hexanoyl-CoA (n-C6:0CoA) <=> 3-Oxooctanoyl-CoA + CoA  (cytosol)
   Genes: yfcY [ECO103_2806] or fadA [ECO103_4320]
   MetaNetX MNXR95197

30. 3-hydroxyacyl-CoA dehydrogenase (3-oxooctanoyl-CoA), EC 1.1.1.35, 1.1.1.211
   3-Oxooctanoyl-CoA + H+ + NADH <=> (S)-3-Hydroxyoctanoyl-CoA + NAD+  (cytosol)
   Genes: fadB [ECO103_4319] or yfcX [ECO103_2805]
   Rhea 31196, 31198; KEGG R04745; MetaNetX MNXR100544

31. 3-hydroxyacyl-CoA dehydrogenase (3-oxooctanoyl-CoA), EC 1.1.1.35, 1.1.1.211
   (S)-3-Hydroxyoctanoyl-CoA + NAD+ => 3-Oxooctanoyl-CoA + H+ + NADH  (cytosol)
   Genes: yfcX [ECO103_2805] or fadB [ECO103_4319]
   Rhea 31196, 31198; KEGG R04745; MetaNetX MNXR100544

32. Acetyl-CoA C-acyltransferase (octanoyl-CoA) (r), EC 2.3.1.9, 2.3.1.16
   Acetyl-CoA + Octanoyl-CoA (n-C8:0CoA) <=> 3-Oxodecanoyl-CoA + CoA  (cytosol)
   Genes: yfcY [ECO103_2806] or fadA [ECO103_4320]
   Rhea 31087, 31089; KEGG R03778; MetaNetX MNXR95198

33. 3-hydroxyacyl-CoA dehydrogenase (3-oxodecanoyl-CoA), EC 1.1.1.35, 1.1.1.211
   3-Oxodecanoyl-CoA + H+ + NADH <=> (S)-3-Hydroxydecanoyl-CoA + NAD+  (cytosol)
   Genes: fadB [ECO103_4319] or yfcX [ECO103_2805]
   Rhea 31190, 31187; KEGG R04743; MetaNetX MNXR100545

34. 3-hydroxyacyl-CoA dehydrogenase (3-oxodecanoyl-CoA), EC 1.1.1.35, 1.1.1.211
   (S)-3-Hydroxydecanoyl-CoA + NAD+ => 3-Oxodecanoyl-CoA + H+ + NADH  (cytosol)
   Genes: fadB [ECO103_4319] or yfcX [ECO103_2805]
   Rhea 31190, 31187; KEGG R04743; MetaNetX MNXR100545

35. Acetyl-CoA C-acyltransferase (decanoyl-CoA) (r), EC 2.3.1.9
   Acetyl-CoA + Decanoyl-CoA (n-C10:0CoA) <=> 3-Oxododecanoyl-CoA + CoA  (cytosol)
   Genes: yfcY [ECO103_2806] or fadA [ECO103_4320]
   MetaNetX MNXR95199

36. 3-hydroxyacyl-CoA dehydrogenase (3-oxododecanoyl-CoA), EC 1.1.1.35, 1.1.1.211
   3-Oxododecanoyl-CoA + H+ + NADH <=> (S)-3-Hydroxydodecanoyl-CoA + NAD+  (cytosol)
   Genes: fadB [ECO103_4319] or yfcX [ECO103_2805]
   Rhea 31182, 31181; KEGG R04741; MetaNetX MNXR100546

37. 3-hydroxyacyl-CoA dehydrogenase (3-oxododecanoyl-CoA), EC 1.1.1.35, 1.1.1.211
   (S)-3-Hydroxydodecanoyl-CoA + NAD+ => 3-Oxododecanoyl-CoA + H+ + NADH  (cytosol)
   Genes: fadB [ECO103_4319] or yfcX [ECO103_2805]
   Rhea 31182, 31181; KEGG R04741; MetaNetX MNXR100546

38. Acetyl-CoA C-acyltransferase (dodecanoyl-CoA) (r), EC 2.3.1.9, 2.3.1.16
   Acetyl-CoA + Dodecanoyl-CoA (n-C12:0CoA) <=> 3-Oxotetradecanoyl-CoA + CoA  (cytosol)
   Genes: yfcY [ECO103_2806] or fadA [ECO103_4320]
   Rhea 31093, 31094; KEGG R03858; MetaNetX MNXR95201

39. 3-hydroxyacyl-CoA dehydrogenase (3-oxotetradecanoyl-CoA), EC 1.1.1.35, 1.1.1.211
   3-Oxotetradecanoyl-CoA + H+ + NADH <=> (S)-3-Hydroxytetradecanoyl-CoA + NAD+  (cytosol)
   Genes: fadB [ECO103_4319] or yfcX [ECO103_2805]
   Rhea 31169, 31167; KEGG R04739; MetaNetX MNXR100547

40. 3-hydroxyacyl-CoA dehydrogenase (3-oxotetradecanoyl-CoA), EC 1.1.1.35, 1.1.1.211
   (S)-3-Hydroxytetradecanoyl-CoA + NAD+ => 3-Oxotetradecanoyl-CoA + H+ + NADH  (cytosol)
   Genes: fadB [ECO103_4319] or yfcX [ECO103_2805]
   Rhea 31169, 31167; KEGG R04739; MetaNetX MNXR100547

41. Acetyl-CoA C-acyltransferase (tetradecanoyl-CoA) (r), EC 2.3.1.9, 2.3.1.16, 2.3.1.155
   Acetyl-CoA + Tetradecanoyl-CoA (n-C14:0CoA) <=> 3-Oxohexadecanoyl-CoA + CoA  (cytosol)
   Genes: yfcY [ECO103_2806] or fadA [ECO103_4320]
   Rhea 18163, 18164; KEGG R03991; MetaNetX MNXR95203

42. 3-hydroxyacyl-CoA dehydrogenase (3-oxohexadecanoyl-CoA), EC 1.1.1.35, 1.1.1.211
   3-Oxohexadecanoyl-CoA + H+ + NADH <=> (S)-3-Hydroxyhexadecanoyl-CoA + NAD+  (cytosol)
   Genes: fadB [ECO103_4319] or yfcX [ECO103_2805]
   Rhea 31161, 31160; KEGG R04737; MetaNetX MNXR100548

43. 3-hydroxyacyl-CoA dehydrogenase (3-oxohexadecanoyl-CoA), EC 1.1.1.35, 1.1.1.211
   (S)-3-Hydroxyhexadecanoyl-CoA + NAD+ => 3-Oxohexadecanoyl-CoA + H+ + NADH  (cytosol)
   Genes: fadB [ECO103_4319] or yfcX [ECO103_2805]
   Rhea 31161, 31160; KEGG R04737; MetaNetX MNXR100548

44. Acetyl-CoA acyltransferase (hexadecanoyl-CoA), (r)
   3-Oxooctadecanoyl-CoA + CoA <=> Acetyl-CoA + Palmitoyl-CoA (n-C16:0CoA)  (cytosol)
   Genes: yfcY [ECO103_2806] or fadA [ECO103_4320]
   Rhea 35282, 35280; MetaNetX MNXR95204

45. Acetyl-CoA carboxylase, EC 6.4.1.2
   Acetyl-CoA + ATP + Bicarbonate => ADP + H+ + Malonyl CoA + Phosphate  (cytosol)
   Genes: accA [ECO103_0183] and accD [ECO103_2780] and accB [ECO103_3994] and accC [ECO103_3995]
   Rhea 11308, 11311; KEGG R00742; MetaNetX MNXR95219

46. Malonyl-CoA-ACP transacylase, EC 2.3.1.85, 2.3.1.86, 2.3.1.0, 2.3.1.39, 2.3.1.-
   Acyl carrier protein + Malonyl CoA <=> CoA + Malonyl-[acyl-carrier protein]  (cytosol)
   Genes: acpP [ECO103_1139] and fabD [ECO103_1137]
   KEGG R01626; MetaNetX MNXR101421

47. Beta-ketoacyl-ACP synthase, EC 2.3.1.180, 2.3.1.85, 2.3.1.86, 2.3.1.179, 2.3.1.-, 2.3.1.41
   Acetyl-ACP + H+ + Malonyl-[acyl-carrier protein] => Acyl carrier protein + Acetoacetyl-ACP + CO2  (cytosol)
   Genes: fabB [ECO103_2787] or fabF [ECO103_1140]
   KEGG R04355; MetaNetX MNXR100912

48. Acetyl-CoA ACP transacylase, EC 2.3.1.180, 2.3.1.85, 2.3.1.86, 2.3.1.179, 2.3.1.-, 2.3.1.38, 2.3.1.41
   Acyl carrier protein + Acetyl-CoA <=> Acetyl-ACP + CoA  (cytosol)
   Genes: acpP [ECO103_1139] and fabH [ECO103_1136]
   KEGG R01624; MetaNetX MNXR95376

49. Beta-ketoacyl-ACP synthase (2), EC 2.3.1.180
   Acetyl-CoA + H+ + Malonyl-[acyl-carrier protein] => Acetoacetyl-ACP + CO2 + CoA  (cytosol)
   Genes: fabH [ECO103_1136]
   KEGG R10707; MetaNetX MNXR100913

50. Malonyl-ACP decarboxylase, EC 4.1.1.87
   H+ + Malonyl-[acyl-carrier protein] => Acetyl-ACP + CO2  (cytosol)
   Genes: fabB [ECO103_2787]
   KEGG R09482; MetaNetX MNXR101327

51. 3-hydroxyacyl-CoA dehydrogenase (3-oxooctadecanoyl-CoA), peroxisomal, EC 1.1.1.35
   3-Oxooctadecanoyl-CoA + H+ + NADH <=> (S)-3-Hydroxyoctadecanoyl-CoA + NAD+  (cytosol)
   Genes: fadB [ECO103_4319] or yfcX [ECO103_2805]
   MetaNetX MNXR100549

52. 3-hydroxyacyl-CoA dehydrogenase (3-oxooctadecanoyl-CoA), EC 1.1.1.35
   (S)-3-Hydroxyoctadecanoyl-CoA + NAD+ => 3-Oxooctadecanoyl-CoA + H+ + NADH  (cytosol)
   Genes: fadB [ECO103_4319] or yfcX [ECO103_2805]
   MetaNetX MNXR100549

Genes: yfcY, fadA, accA, accD, accB, accC, fadE, acpP, fabH, fadB, yfcX, fabB, fabF, fabD